MNXR148568: ATP:1-O-alkyl-sn-glycerol 3-phosphotransferase

Reaction: ATP (MNXM3) + a 1-O-alkyl-sn-glycerol (MNXM728899) = ADP (MNXM40333) + a 1-O-alkyl-sn-glycero-3-phosphate (MNXM730104)
Not balanced or not checked.
Compounds:
- ATP (MNXM3; chebi:30616), C10H12N5O13P3, charge -4, SMILES NC1=NC=NC2=C1N=CN2[C@@H]1O[C@H](COP(=O)([O-])OP(=O)([O-])OP(=O)([O-])[O-])[C@@H](O)[C@H]1O
- a 1-O-alkyl-sn-glycerol (MNXM728899; chebi:15850), C3H7O3*, charge 0, SMILES [*]OC[C@@H](O)CO
- ADP (MNXM40333; chebi:456216), C10H12N5O10P2, charge -3, SMILES NC1=NC=NC2=C1N=CN2[C@@H]1O[C@H](COP(=O)([O-])OP(=O)([O-])[O-])[C@@H](O)[C@H]1O
- a 1-O-alkyl-sn-glycero-3-phosphate (MNXM730104; chebi:58014), C3H6O6P*, charge -2, SMILES [*]OC[C@@H](O)COP(=O)([O-])[O-]
EC numbers: 2.7.1.93 (alkylglycerol kinase)

The same reaction in each source database:
- KEGG R04126 (ATP:1-O-alkyl-sn-glycerol 3-phosphotransferase): ATP + 1-Alkyl-sn-glycerol <=> ADP + 1-Alkyl-sn-glycero-3-phosphate
- Rhea 16937: a 1-O-alkyl-sn-glycerol + ATP = a 1-O-alkyl-sn-glycero-3-phosphate + ADP + H(+)
